YBR090C (SGD:S000000294)
Organism: Saccharomyces cerevisiae S288C
Type: Gene Ontology causal activity model

Annotated activities:
- YBR090C has no recorded molecular function [GO_REF:0000015]
- YBR090C has no recorded biological process [GO_REF:0000015]
Other statements:
- YBR090C (located in cytoplasm) [PMID 14562095]
- YBR090C (located in nucleus) [PMID 14562095]